Organism: Homo sapiens
Assembly: Heterotrimer

Components:
PPP2R1A (Serine/threonine-protein phosphatase 2A 65 kDa regulatory subunit A alpha isoform, UniProt P30153), 1 copy
PPP2CA (Serine/threonine-protein phosphatase 2A catalytic subunit alpha isoform, UniProt P67775), 1 copy
PPP2R3A (Serine/threonine-protein phosphatase 2A regulatory subunit B'' subunit alpha, UniProt Q06190), 1 copy

Evidence: physical interaction evidence used in manual assertion (ECO:0000353); intact:EBI-1168955
References: PMID 17086192

Complex: Serine/threonine-protein phosphatase 2A complex, B'' alpha variant
Complex Portal accession: CPX-26591

Serine/threonine protein phosphatase complex with a central role in maintaining cellular homeostasis.

Properties: PP2A enzymes consist of heterotrimeric phosphatases comprise an elongated scaffolding “A” subunit, a catalytic “C” subunit, and a substrate-determining regulatory “B” subunit. The C subunit anchors at the C-terminal region of the A subunit, with its carboxyl-terminus sandwiched between the A and B subunits. The B subunit interacts with the N-terminal region of the A subunit.

Gene Ontology: protein phosphatase type 2A complex (GO:0000159); protein serine/threonine phosphatase activity (GO:0004722)